# C15 Isoprenoids

SwissLipids class SLM:000508830.
Parent class: Isoprenoids
ChEBI: CHEBI:35189
Lipid structures in the class: 4